Reaction: 2 H+ + L-Valine + 2 NADPH + 2 O2 <-> 3 H2O + 2 NADP+ + CO2 + 2-Methylpropanal oxime (SABIO-RK)
MetaNetX Reaction: MNXR131953

Lotus japonicus: isoleucine N-monooxygenase (EC 1.14.14.39), CYP79D4 (Q6J540). Source: Biosynthesis of the nitrile glucosides rhodiocyanoside A and D and the cyanogenic glucosides lotaustralin and linamarin in Lotus japonicus (PMID 15122013).
  - NADPH + H+ + L-Valine + O2 => 2-Methylpropanal oxime + H2O + CO2 + NADP+; tissue seed
Lotus japonicus: isoleucine N-monooxygenase (EC 1.14.14.39), CYP79D3 (Q6J541). Source: Biosynthesis of the nitrile glucosides rhodiocyanoside A and D and the cyanogenic glucosides lotaustralin and linamarin in Lotus japonicus (PMID 15122013).
  - O2 + H+ + L-Valine + NADPH => 2-Methylpropanal oxime + CO2 + NADP+ + H2O; tissue seed
Manihot esculenta: valine N-monooxygenase (EC 1.14.14.38).
  - H+ + NADPH + O2 + L-Valine => H2O + NADP+ + CO2 + 2-Methylpropanal oxime; rate law Michaelis-Menten; recombinant; pH 7.9, 30 °C; kcat 0.07167 to 0.1617 s^-1, concentration(unknown compound) 8e-08 M, Km(L-Valine) 0.0012 to 0.0022 M, concentration(L-Valine) 0 to 0.006 M, concentration(NADPH) 0.001 M
Also curated for: Manihot esculenta EC 1.14.14.38 valine N-monooxygenase (PMID 10636899).